# Sarcoma, Spindle Cell
Organism: Homo sapiens
Source: DisGeNet, disease

Members (13):
- CSF2, GSTP1, IFNG, MAML3, MCL1, NF1, PAX3, PIK3CA, PRAME, SMARCA4, SOX2, TNF, TP53